bis(tri-n-butyltin)oxide
Fundulus heteroclitus, Comparative Toxicogenomics Database, MeSH C005961

Bis(tri-n-butyltin)oxide results in decreased expression of mRNA:
- CKB (PMID 17451821)
